The Tachyplesin (Tachyplesin) Family (TC 1.C.34)

Transporter Classification Database family. Class 1: Channels/Pores; subclass 1.C: Pore-Forming Toxins (Proteins and Peptides). 3 transport systems.

1.C.34.1.1  Tachyplesin I precursor. It's 3-d pore structure has been examined (Lipkin et al. 2017). Its structure/function and toxicity activities have been reviewed (Edwards et al. 2017).
  Example: Tachyplesin I of Tachypleus tridentatus [Horseshoe crabs]
  Substrates: molecule
  Protein: P14213 - Tachyplesin-1 - Tachypleus tridentatus (Japanese horseshoe crab) - 1 TMS - Secreted
  Structures: 1MA2, 1MA4, 1MA5, 1MA6, 1WO0, 1WO1, 2MDB, 2RTV, 6PIN
  PMIDs: 2250028, 3141410, 2394727, 8490053, 8282718

1.C.34.2.1  Polyphemusin I Atlantic Horseshoe crabs Polyphemusin I of Limulus polyphemus
  Substrates: molecule
  Protein: P14215 - Polyphemusin-1 - Limulus polyphemus (Atlantic horseshoe crab) - Secreted
  Structures: 1RKK, 1X7K, 2B5K, 6PI2
  PMIDs: 2514185

1.C.34.3.1  Spider peptide, Gomesin, of 84 aas and 1 N-terminal TMS. Gomesin is active against several Gram-positive bacteria such as Bacillus spp, Staphylococcus spp and E.faecalis, several Gram-negative bacteria such as E. coli, K. pneumoniae, and Salmonella spp, filamentous fungi such as N. crassa, T. viridae and yeasts such as C. albicans. It is active against the parasite L.amazonensis as well. Tanner et al. 2018 concluded that it is hemolytic, permeabilizing cell membranes, probably a pore former, but Zhang et al. 2019 concluded that it induces membrane protrusion, folding and laceration without forming pores.
  Example: Gomesin of Acanthoscurria gomesiana (Tarantula spider) (Phormictopus pheopygus)
  Substrates: molecule
  Protein: P82358 - Gomesin - Acanthoscurria gomesiana (Tarantula spider) (Phormictopus pheopygus) - 1 TMS - Secreted
  Structures: 1KFP, 6MY1, 6MY2, 6MY3